Biosynthesis of lipids

Organism: Bacillus subtilis 168
Source: SubtiWiki functional category

Genes and their functions:
- accA (BSU_29200): production of malonyl-CoA, the substrate for fatty acid biosynthesis
   product: acetyl-CoA carboxylase (alpha subunit))
   EC: 6.4.1.2
   reaction: acetyl-CoA + N6-carboxybiotinyl-L-lysyl-[protein] => malonyl-CoA + N6-biotinyl-L-lysyl-[protein] (according to UniProt)
   localization: cytoplasm (according to Swiss-Prot),  Membrane-proximal (Spotty) [PMID 16479537]
   essential: yes
- accB (BSU_24350): production of malonyl-CoA, the substrate for fatty acid biosynthesis
   product: acetyl-CoA carboxylase (biotin carboxyl carrier subunit)
   EC: 6.4.1.2
   cofactors: biotin [PMID 24816803]
   essential: yes
- accC (BSU_24340): production of malonyl-CoA, the substrate for fatty acid biosynthesis
   product: acetyl-CoA carboxylase (biotin carboxylase subunit)
   EC: 6.3.4.14
   reaction: ATP + hydrogencarbonate + N6-biotinyl-L-lysyl-[protein] => ADP + H+ + N6-carboxybiotinyl-L-lysyl-[protein] + phosphate (according to UniProt); acetyl-CoA + ATP + hydrogencarbonate => ADP + H+ + malonyl-CoA + phosphate (according to UniProt)
   essential: yes
- accD (BSU_29210): production of malonyl-CoA, the substrate for fatty acid biosynthesis
   product: acetyl-CoA carboxylase (beta subunit))
   EC: 6.4.1.2
   reaction: acetyl-CoA + N6-carboxybiotinyl-L-lysyl-[protein] => malonyl-CoA + N6-biotinyl-L-lysyl-[protein] (according to UniProt)
   modification: phosphorylated on Arg-205 [PMID 22517742]
   localization: Membrane-proximal (Spotty) [PMID 16479537]
   essential: yes
- acpA (BSU_15920): fatty acid biosynthesis
   product: acyl carrier protein
   localization: cytoplasm (according to Swiss-Prot), during sporulation in the mother cell [PMID 19850612]
   essential: yes
- acpS (BSU_04620): fatty acid biosynthesis
   product: acyl-carrier protein synthase
   EC: 2.7.8.7
   reaction: CoA-(4'-phosphopantetheine) + apo-[acyl-carrier-protein] => adenosine 3',5'-bisphosphate + holo-[acyl-carrier-protein] (according to UniProt)
   cofactors: magnesium [PMID 11489886]
   localization: cytoplasm (according to Swiss-Prot)
   essential: yes
- birA (BSU_22440): regulation of biotin synthesis, addition of biotin to proteins
   product: trigger enzyme
   EC: 6.3.4.15
   reaction: transcriptional repressor of the bioW-bioA-bioF-bioD-bioB-bioI-ytbQ operon [PMID 8763940, 8892842] '; ATP + biotin + L-lysyl-[protein] => AMP + diphosphate + H+ + N6-biotinyl-L-lysyl-[protein] (according to UniProt)
   effectors: biotinoyl-5'-AMP acts as co-repressor for DNA binding [PMID 28466579]
   localization: cytoplasm (according to Swiss-Prot)
   essential: yes
- fabD (BSU_15900): fatty acid biosynthesis
   product: malonyl CoA-acyl carrier protein transacylase
   EC: 2.3.1.39
   reaction: holo-[ACP] + malonyl-CoA => CoA + malonyl-[ACP] (according to UniProt)
   essential: yes
- fabF (BSU_11340): fatty acid biosynthesis
   product: beta-ketoacyl-acyl carrier protein synthase II
   EC: 2.3.1.179
   reaction: (11Z)-hexadecenoyl-[ACP] + H+ + malonyl-[ACP] => 3-oxo-(13Z)-octadecenoyl-[ACP] + CO2 + holo-[ACP](according to UniProt); sigW-dependent expression of fabF and the yuaF-floT-yuaI operon result in reduced membrane fluidity [PMID 21542858, 22178969]
   essential: yes
- fabG (BSU_15910): fatty acid biosynthesis
   product: beta-ketoacyl-acyl carrier protein reductase
   EC: 1.1.1.100
   reaction: (3R)-hydroxyacyl-[ACP] + NADP+ => 3-oxoacyl-[ACP] + H+ + NADPH (according to UniProt)
   essential: yes
- fabHA (BSU_11330): fatty acid biosynthesis
   product: beta-ketoacyl-acyl carrier protein synthase III
   EC: 2.3.1.180
   reaction: acetyl-CoA + H+ + malonyl-[ACP] => 3-oxobutanoyl-[ACP] + CO2 + CoA (according to UniProt)
   localization: cytoplasm (according to Swiss-Prot)
- fabHB (BSU_10170): fatty acid biosynthesis
   product: beta-ketoacyl-acyl carrier protein synthase III
   EC: 2.3.1.180
   reaction: acetyl-CoA + H+ + malonyl-[ACP] => 3-oxobutanoyl-[ACP] + CO2 + CoA (according to UniProt)
   localization: cytoplasm (according to Swiss-Prot)
- fabI (BSU_11720): fatty acid biosynthesis
   product: enoyl-acyl carrier protein reductase
   EC: 1.3.1.9
   reaction: 2,3-saturated acyl-[ACP] + NAD+ => (2E)-enoyl-[ACP] + H+ + NADH (according to UniProt)
   effectors: inhibited by triclosan [PMID 11325930]
- fabL (BSU_08650): fatty acid biosynthesis
   product: enoyl-acyl carrier protein reductase
   reaction: 2,3-saturated acyl-[ACP] + NADP+ => (2E)-enoyl-[ACP] + H+ + NADPH (according to UniProt)
- fapR (BSU_15880): regulation of fatty acid biosynthesis
   product: transcriptional repressor
   reaction: FapR regulates the expression of at least 10 genes (the fap regulon). It autoregulates its own expression. Malonyl-CoA, a precursor of fatty acid biosynthesis, binds to FapR changing its conformation to a non-DNA binding state. Hence, conditions that cause malonyl-CoA accumulation, like fatty acid biosynthesis inhibition, derepress the fap regulon.
   effectors: malonyl-CoA and malonyl-ACP]] act as the molecular inducer of the FapR regulon [PMID 20201588]
- plsC (BSU_09540): biosynthesis of phospholipids
   product: acyl-ACP:1-acylglycerolphosphate acyltransferase
   EC: 2.3.1.51
   reaction: Acyl-acpA + 1-acyl-sn-glycerol 3-phosphate => acpA + 1,2-diacyl-sn-glycerol 3-phosphate (according to UniProt)
   localization: cell membrane at the septum [PMID 15743965]
   essential: yes
- plsX (BSU_15890): biosynthesis of phospholipids
   product: acyl-acyl carrier protein (ACP):phosphate acyltransferase
   EC: 2.3.1.n2
   reaction: catalyzes the synthesis of the intermediate fatty acyl-phosphate (acyl-PO4); fatty acyl-[ACP] + phosphate => acyl phosphate + holo-[ACP] (according to UniProt)
   localization: localizes to regions of increased fluidity in the membrane (via a short amphipathic α-peptide) [PMID 31453380, 31925177]; uniformly distributed on the membrane of most cells, but occasionally appears as membrane foci as well [PMID 26816052]; in the presence of daptomycin, PlsX delocalizes from the membrane to the cytoplasm [PMID 27791134]
   essential: yes
- ycsD (BSU_04030): fatty acid biosynthesis
   product: ß-hydroxyacyl-ACP dehydratase
- yhdN (BSU_09530): detoxification of methylglyoxal
   product: aldo/keto reductase, specific for NADP
   reaction: methylglyoxal -=> acetol [PMID 24330391]
   cofactors: NADPH [PMID 24330391]
- ywpB (BSU_36370): fatty acid biosynthesis
   product: β-hydroxyacyl-ACP dehydratase
   EC: 4.2.1.59
   reaction: (3R)-hydroxyacyl-[ACP] => (2E)-enoyl-[ACP] + H2O (according to UniProt)
   essential: yes
- cdsA (BSU_16540): biosynthesis of phospholipids
   product: phosphatidate cytidylyltransferase
   EC: 2.7.7.41
   reaction: 1,2-diacyl-sn-glycero-3-phosphate + CTP + H+ => CDP-1,2-diacyl-sn-glycerol + diphosphate (according to UniProt)
   localization: cell membrane at the septum [PMID 15743965, 19820159]
   essential: yes
- clsA (BSU_36590): biosynthesis of phospholipids
   product: cardiolipin synthase, major enzyme
   reaction: 2 1,2-diacyl-sn-glycero-3-phospho-(1'-sn-glycerol) => cardiolipin + glycerol (according to UniProt)
   localization: cell membrane at the septum, this localization depends on two C-terminal helices [PMID 26708983, 15743965]
- degV (BSU_35480): phosphorylation of fatty acids
   product: fatty acid binding protein
   EC: 3.6.1.1
   reaction: binds and presents fatty acids for phosphorylation to fakA (based on findings for homologous proteins from Staphylococcus aureus) [PMID 30429218]
- fakA (BSU_15840): phosphorylation of fatty acids
   product: fatty acid kinase
   reaction: phosphorylation of fatty acids (bound to degV or yitS) [PMID 30429218]
   cofactors: Zn (2+), binds to middle domain [PMID 39454961]
   modification: phosphorylated on Arg-255 [PMID 22517742]
- gpsA (BSU_22830): biosynthesis of phospholipids
   product: glycerol-3-phosphate dehydrogenase (NAD)
   EC: 1.1.1.94
   reaction: NAD+ + sn-glycerol 3-phosphate => dihydroxyacetone phosphate + H+ + NADH (according to UniProt); NADP+ + sn-glycerol 3-phosphate => dihydroxyacetone phosphate + H+ + NADPH (according to UniProt)
   localization: cytoplasm [PMID 15743965]
- mprF (BSU_08425): lysyl-phosphatidylglycerol lipid biosynthesis
   product: lysyl-phosphatidylglycerol synthase
   reaction: 1,2-diacyl-sn-glycero-3-phospho-(1'-sn-glycerol) + L-lysyl-tRNALys => 1,2-diacyl-sn-glycero-3-phospho-1ʼ-(3ʼ-O-L-lysyl)-sn-glycerol + tRNALys (according to UniProt)
   localization: cell membrane at the septum [PMID 15743965]
- petA (BSU_02280): export of phosphatidylethanolamine
   product: phosphatidylethanolamine transporter
   reaction: export of phosphatidylethanolamine to the outer side of the cell membrane [PMID 37155911]
   localization: cell membrane (according to UniProt)
- pgpB (BSU_19650): phospholipid biosynthesis
   product: phosphatidylglycerol phosphate (PGP) phosphatase
   reaction: 1,2-diacyl-sn-glycero-3-phospho-(1ʼ-sn-glycero-3ʼ-phosphate) + H2O => 1,2-diacyl-sn-glycero-3-phospho-(1'-sn-glycerol) + phosphate (according to UniProt)
   localization: cell membrane (integral) [PMID 28168443]
- pgpP (BSU_25680): phospholipid biosynthesis
   product: phosphatidylglycerol phosphate phosphatase
   reaction: phosphatidylglycerol phosphate => phosphatidylglycerol + phosphate [PMID 39869797]
   essential: yes
- pgsA (BSU_16920): biosynthesis of phospholipids
   product: phosphatidylglycerophosphate synthase
   EC: 2.7.8.5
   reaction: CDP-1,2-diacyl-sn-glycerol + sn-glycerol 3-phosphate => 1,2-diacyl-sn-glycero-3-phospho-(1ʼ-sn-glycero-3ʼ-phosphate) + CMP + H+ (according to UniProt)
   localization: cell membrane at the septum [PMID 19820159, 15743965]
   essential: yes
- plsY (BSU_18070): biosynthesis of phospholipids
   product: acylphosphate:glycerol-phosphate acyltransferase
   EC: 2.3.1.n3
   reaction: Acyl-phosphate + sn-glycerol 3-phosphate => acyl-sn-glycerol 3-phosphate + phosphate (according to UniProt)
   localization: cell membrane [PMID 19820159]
   essential: yes
- psd (BSU_02290): biosynthesis of phosphatidylethanolamine
   product: phosphatidylserine decarboxylase
   EC: 4.1.1.65
   reaction: 1,2-diacyl-sn-glycero-3-phospho-L-serine + H+ => 1,2-diacyl-sn-glycero-3-phosphoethanolamine + CO2 (according to UniProt)
   localization: cell membrane at the septum [PMID 15743965]
- pssA (BSU_02270): biosynthesis of phosphatidylethanolamine
   product: phosphatidylserine synthase
   EC: 2.7.8.8
   reaction: CDP-1,2-diacyl-sn-glycerol + L-serine => 1,2-diacyl-sn-glycero-3-phospho-L-serine + CMP + H+ (according to UniProt)
   localization: cell membrane at the septum [PMID 15743965]
- yitS (BSU_11110): phosphorylation of fatty acids
   product: fatty acid binding protein
   reaction: binds and presents fatty acids for phosphorylation to fakA (based on findings for homologous proteins from Staphylococcus aureus) [PMID 30429218]
- ywiE (BSU_37240): phospholipiid biosynthesis, protection against paraquat stress
   product: minor cardiolipin synthetase
   reaction: 2 1,2-diacyl-sn-glycero-3-phospho-(1'-sn-glycerol) => cardiolipin + glycerol (according to UniProt)
   localization: cell membrane (according to UniProt)
- ywjE (BSU_37190): phospholipid biosynthesis
   product: minor cardiolipin synthetase
   localization: cell membrane (according to UniProt)
- dxs (BSU_24270): biosynthesis of thiamine, MEP pathway of isoprenoid biosynthesis
   product: 1-deoxyxylulose-5-phosphate synthase
   EC: 2.2.1.7
   reaction: D-glyceraldehyde 3-phosphate + H+ + pyruvate => 1-deoxy-D-xylulose 5-phosphate + CO2 (according to UniProt)
   cofactors: TPP [PMID 35988322]
   essential: yes
- fni (BSU_22870): MEP pathway of isoprenoid biosynthesis
   product: isopentenyl diphosphate isomerase
   EC: 5.3.3.2
   reaction: isopentenyl diphosphate => dimethylallyl diphosphate (according to UniProt)
   localization: cytoplasm (according to UniProt)
- ispC (BSU_16550): MEP pathway of isoprenoid biosynthesis
   product: 1-deoxy-D-xylulose-5-phosphate reductoisomerase
   EC: 1.1.1.267
   reaction: 2-C-methyl-D-erythritol 4-phosphate + NADP+ => 1-deoxy-D-xylulose 5-phosphate + H+ + NADPH (according to UniProt)
   essential: yes
- ispD (BSU_00900): MEP pathway of isoprenoid biosynthesis
   product: 2-C-methyl-D-erythritol 4-phosphate cytidylyltransferase
   EC: 2.7.7.60
   reaction: 2-C-methyl-D-erythritol 4-phosphate + CTP + H+ => 4-CDP-2-C-methyl-D-erythritol + diphosphate (according to UniProt)
   essential: yes
- ispE (BSU_00460): MEP pathway of isoprenoid biosynthesis
   product: 4-diphosphocytidyl-2-C-methyl-D-erythritol kinase
   EC: 2.7.1.148
   reaction: Catalyzes the phosphorylation of the position 2 hydroxy group of 4-diphosphocytidyl-2C-methyl-D-erythritol (according to UniProt); 4-CDP-2-C-methyl-D-erythritol + ATP => 4-CDP-2-C-methyl-D-erythritol 2-phosphate + ADP + H+ (according to UniProt)
   essential: yes
- ispF (BSU_00910): MEP pathway of isoprenoid biosynthesis
   product: 2-C-methyl-D-erythrol-2,4-cyclodiphosphate synthase
   EC: 4.6.1.12
   reaction: 4-CDP-2-C-methyl-D-erythritol 2-phosphate => 2-C-methyl-D-erythritol 2,4-cyclic diphosphate + CMP (according to UniProt)
   essential: yes
- ispG (BSU_25070): MEP pathway of isoprenoid biosynthesis
   product: 1-hydroxy-2-methyl-2-(E)-butenyl-4-diphosphate synthase
   EC: 1.17.7.3
   reaction: (2E)-4-hydroxy-3-methylbut-2-enyl diphosphate + 2 H+ + H2O + oxidized [flavodoxin] => 2-C-methyl-D-erythritol 2,4-cyclic diphosphate + reduced [flavodoxin] (according to UniProt)
   cofactors: Fe-S cluster [PMID 29292548]
   localization: secreted (according to Swiss-Prot)
   essential: yes
- ispH (BSU_25160): MEP pathway of isoprenoid biosynthesis
   product: (E)-4-hydroxy-3-methylbut-2-enyl diphosphate reductase
   EC: 1.17.1.2
   reaction: H2O + isopentenyl diphosphate + 2 oxidized [2Fe-2S]-[ferredoxin] => (2E)-4-hydroxy-3-methylbut-2-enyl diphosphate + 2 H+ + 2 reduced [2Fe-2S]-[ferredoxin] (according to UniProt); dimethylallyl diphosphate + H2O + 2 oxidized [2Fe-2S]-[ferredoxin] => (2E)-4-hydroxy-3-methylbut-2-enyl diphosphate + 2 H+ + 2 reduced [2Fe-2S]-[ferredoxin] (according to UniProt)
   cofactors: Fe-S cluster [PMID 29292548]
   essential: yes
- nudF (BSU_23610): isoprenoid biosynthesis
   EC: 3.6.1.13
   reaction: ADP-D-ribose + H2O => AMP + D-ribose 5-phosphate + 2 H+ (according to UniProt)
- uppS (BSU_16530): cell wall biosynthesis
   product: undecaprenyl pyrophosphate synthetase
   EC: 2.5.1.31
   reaction: catalyzes eight consecutive condensation reactions of isopentenyl pyrophosphate (IPP) with farnesyl pyrophosphate (FPP) to form undecaprenyl pyrophosphate
   essential: yes
- yhfR (BSU_10340): isoprenoid biosynthesis
   reaction: phosphatase involved in isopentenol (isoprenoid) biosynthesis
- yisP (BSU_10810): control of kinC activity
   product: farnesyl diphosphate phosphatase
   reaction: farnesyl diphosphate -→ farnesol [PMID 25308276]
   cofactors: NADH [PMID 20713508]
- yqiD (BSU_24280): biosynthesis of peptidoglycan and teichoic acid
   product: geranyltransferase
   EC: 2.5.1.10
   reaction: (2E)-geranyl diphosphate + isopentenyl diphosphate => (2E,6E)-farnesyl diphosphate + ppi (according to UniProt)
   cofactors: Magnesium
   modification: None

Parent categories: Metabolism > Lipid metabolism

Sub-categories: Biosynthesis of fatty acids; Biosynthesis of phospholipids; Biosynthesis of isoprenoids
